Overexpression of GRP78/BiP in P-Glycoprotein-Positive L1210 Cells is Responsible for Altered Response of Cells to Tunicamycin as a Stressor of the Endoplasmic Reticulum
Overexpression of GRP78/BiP in P-Glycoprotein-Positive L1210 Cells is Responsible for Altered Response of Cells to Tunicamycin as a Stressor of the Endoplasmic Reticulum. Mário Šereš, et al. Cells. 2020 Apr;9(4):890. PMC7226765, F9

A schematic describing the altered response of R and T cells to tunicamycin-induced ER stress: In the absence of tunicamycin, all three ER stress receptors (PERK, IRE1, and ATF-6) are blocked by GRP78/BiP and therefore do not undergo downstream processes. In the presence of tunicamycin, when N-glycosylation of newly synthetized proteins is blocked, nonglycosylated/unfolded proteins accumulate in the ER and GRP78/BiP begins to interact with them. In S cells with lower GRP78/BiP levels, the amount of GRP78/BiP is insufficient to simultaneously bind unfolded proteins and to block all three ER receptors. Therefore, GRP78/BiP releases from PERK, IRE1, and ATF-6, and these receptors are activated and induce the following stress response pathways: i. PERK dimerizes, autophosphorylates, and subsequently inactivates eIF2α via specific phosphorylation. This leads to inhibition of eIF2 (alpha, beta, and gamma) heterotrimer formation. This results in a rapid decrease in translation or suppression of global protein synthesis. Due to this action, the arrest of S cells in the G1 phase of the cell cycle occurs. If this stress persists during repeated passages in the presence of tunicamycin, initiation of the PERK-ATF4 pathway induces CHOP expression; ii. IRE1 is homooligomerized, autophosphorylated, and exhibits RNA splicing activity that results in specific splicing of XBP1 mRNA and translation of the spliced variant of this protein. The truncated XBP1 variant is a functional transcription factor that initiates the expression of ER chaperones and endoplasmic reticulum-associated degradation (ERAD) genes. This allows cells to recover from ER stress. During this period, cell arrest occurs in the G1 phase; iii. after GRP78/BiP release, ATF6 is specifically cleaved and a 50-kDa fragment translocates into the nucleus, where it induces transcription of ER chaperones (e.g., GRP78/BiP), protein degradation enzymes, and XBP1. If the effect of sublethal concentrations of tunicamycin does not last long (during the first and second passages), the cells are able to grow normally in subsequent passages in the absence of tunicamycin. However, if this stress-induced condition persists, S cells do not proliferate, and after the third passage in the presence of tunicamycin, only a few viable cells were detected. R and T cells contain more GRP78/BiP, which is able to interact with larger amounts of unfolded proteins without release from the ER stress receptors. Under these circumstances, there is no activation of these receptors upon incubation with tunicamycin, as there is in S cells. Therefore, R and T cells are not retained in the G1 phase of the cell cycle under the influence of tunicamycin. Increasing GRP78/BiP in S cells by transfection with the gene encoding this protein prevented arrest in G1 cell cycle phase in transfected S cells after incubation with tunicamycin.

Automatic matches of the figure's words to Homo sapiens gene names (unchecked): ATF6, ELF2, ATF4, XBP1
